Importin-7 (gene IPO7, UniProt O95373, HMDBP08467, locus 11p15.4); also called Imp7, Ran-binding protein 7, RanBP7

Organism: Homo sapiens
Location: Nucleus; Cytoplasm
General function: Involved in binding
Specific function: Functions in nuclear protein import, either by acting as autonomous nuclear transport receptor or as an adapter-like protein in association with the importin-beta subunit KPNB1. Acting autonomously, is thought to serve itself as receptor for nuclear localization signals (NLS) and to promote translocation of import substrates through the nuclear pore complex (NPC) by an energy requiring, Ran-dependent mechanism. At the nucleoplasmic side of the NPC, Ran binds to importin, the importin/substrate complex dissociates and importin is re-exported from the nucleus to the cytoplasm where GTP hydrolysis releases Ran. The directionality of nuclear import is thought to be conferred by an asymmetric distribution of the GTP- and GDP-bound forms of Ran between the cytoplasm and nucleus. Mediates autonomously the nuclear import of ribosomal proteins RPL23A, RPS7 and RPL5. Binds to a beta-like import receptor binding (BIB) domain of RPL23A. In association with KPNB1 mediates the nuclear import of H1 histone and the Ran-binding site of IPO7 is not required but synergizes with that of KPNB1 in importin/substrate complex dissociation. In vitro, mediates nuclear import of H2A, H2B, H3 and H4 histones. In vitro, mediates the nuclear import of HIV-1 reverse transcription complex (RTC) integrase. In case of HIV-1 infection, binds and mediates the nuclear import of HIV-1 Rev
Domains: IBN_N (PF03810), Cse1 (PF08506)

Associated metabolites
Guanosine triphosphate

Gene Ontology
Function: protein transporter activity; substrate-specific transporter activity; transporter activity; binding
Process: intracellular protein transport; protein transport; transport; establishment of localization

References
PMID 14702039, PMID 15489334, PMID 15592455, PMID 18669648, PMID 19413330, PMID 17974005, PMID 12665801, PMID 16554811, PMID 10209022, PMID 9687515, PMID 10228156, PMID 16704975, PMID 9214382, PMID 12853482